# Risedronate Action Pathway (SMP0000112, PW000272)

Organism: Homo sapiens
Category: Drug Action

## Reactions
1. 2 Acetyl-CoA <=> Acetoacetyl-CoA + Coenzyme A; catalysed by Acetyl-CoA acetyltransferase, cytosolic (ACAT2); EC 2.3.1.9; in Cytoplasm
2. Water + Acetoacetyl-CoA + Acetyl-CoA => 3-Hydroxy-3-methylglutaryl-CoA + Coenzyme A; in Cytoplasm
3. 3-Hydroxy-3-methylglutaryl-CoA + NADPH => NADP + Mevalonic acid + Coenzyme A; catalysed by 3-hydroxy-3-methylglutaryl-coenzyme A reductase (HMGCR); EC 1.1.1.34; in Endoplasmic Reticulum
4. Adenosine triphosphate + Mevalonic acid => Mevalonic acid-5P + Adenosine diphosphate; catalysed by Mevalonate kinase (MVK); EC 2.7.1.36; in Cytoplasm
5. Adenosine triphosphate + Mevalonic acid-5P => (S)-5-Diphosphomevalonic acid + Adenosine diphosphate; catalysed by Phosphomevalonate kinase (PMVK); EC 2.7.4.2; in Peroxisome
6. Adenosine triphosphate + (S)-5-Diphosphomevalonic acid => Carbon dioxide + Isopentenyl pyrophosphate + Adenosine diphosphate + Phosphate; catalysed by Diphosphomevalonate decarboxylase (MVD); EC 4.1.1.33; in Cytoplasm
7. Isopentenyl pyrophosphate <=> Dimethylallylpyrophosphate; catalysed by Isopentenyl-diphosphate Delta-isomerase 1 (IDI1); EC 5.3.3.2; in Peroxisome
8. Dimethylallylpyrophosphate + Isopentenyl pyrophosphate => Geranyl-PP + Pyrophosphate; catalysed by Farnesyl pyrophosphate synthase (FDPS), Geranylgeranyl pyrophosphate synthase (GGPS1); in Cytoplasm
9. Isopentenyl pyrophosphate + Geranyl-PP => Farnesyl pyrophosphate + Pyrophosphate; catalysed by Geranylgeranyl pyrophosphate synthase (GGPS1), Farnesyl pyrophosphate synthase (FDPS); in Cytoplasm
10. 2 Farnesyl pyrophosphate + NADPH => Squalene + 2 Pyrophosphate + NADP; catalysed by Squalene synthase (FDFT1); EC 2.5.1.21; in Endoplasmic Reticulum Membrane
11. Oxygen + Squalene + NADPH => Water + (S)-2,3-Epoxysqualene + NADP; catalysed by Squalene monooxygenase (SQLE); EC 1.14.13.132; in Endoplasmic Reticulum Membrane
12. (S)-2,3-Epoxysqualene => Lanosterol; catalysed by Lanosterol synthase (LSS); EC 5.4.99.7; in Cytoplasm
13. Lanosterol + NADPH <=> 24,25-Dihydrolanosterol + NADP; catalysed by Delta(24)-sterol reductase (DHCR24); EC 1.3.1.72; in Endoplasmic Reticulum Membrane
14. Lanosterol + 3 Oxygen + 3 NADPH => 4 Water + Formic acid + 4,4-Dimethylcholesta-8,14,24-trienol + 3 NADP; catalysed by Lanosterol 14-alpha demethylase (CYP51A1); EC 1.14.13.70; in Endoplasmic Reticulum Membrane
15. NADPH + 4,4-Dimethylcholesta-8,14,24-trienol => 4,4-Dimethyl-5a-cholesta-8,24-dien-3-b-ol + NADP; catalysed by Delta(14)-sterol reductase (TM7SF2); EC 1.3.1.70; in Endoplasmic Reticulum Membrane
16. 4,4-Dimethyl-5a-cholesta-8,24-dien-3-b-ol + 3 Oxygen + 3 NADPH => 4 Water + 4a-Methylzymosterol-4-carboxylic acid + 3 NADP; catalysed by Methylsterol monooxygenase 1 (MSMO1); EC 1.14.13.72; in Endoplasmic Reticulum Membrane
17. 4a-Methylzymosterol-4-carboxylic acid + NADP => Carbon dioxide + NADPH + 3-Keto-4-methylzymosterol; catalysed by Sterol-4-alpha-carboxylate 3-dehydrogenase, decarboxylating (NSDHL); EC 1.1.1.170; in Endoplasmic Reticulum Membrane
18. NADPH + 3-Keto-4-methylzymosterol => 4a-Methylzymosterol + NADP; catalysed by 3-keto-steroid reductase (HSD17B7); in Endoplasmic Reticulum Membrane
19. 4a-Methylzymosterol => Zymosterol intermediate 2; spontaneous; in Cytoplasm
20. Zymosterol intermediate 2 + NADPH => 5a-Cholest-8-en-3b-ol + NADP; catalysed by Delta(24)-sterol reductase (DHCR24); EC 1.3.1.72; in Endoplasmic Reticulum Membrane
21. Zymosterol intermediate 2 => 5a-Cholesta-7,24-dien-3b-ol; catalysed by 3-beta-hydroxysteroid-Delta(8),Delta(7)-isomerase (EBP); EC 5.3.3.5; in Endoplasmic Reticulum Membrane
22. 5a-Cholesta-7,24-dien-3b-ol + NADPH <=> Lathosterol + NADP; catalysed by Delta(24)-sterol reductase (DHCR24); EC 1.3.1.72; in Endoplasmic Reticulum Membrane
23. Oxygen + Lathosterol + NADPH <=> 2 Water + 7-Dehydrocholesterol + NADP; catalysed by Lathosterol oxidase (SC5D); EC 1.14.21.6; in Endoplasmic Reticulum Membrane
24. 7-Dehydrocholesterol => Vitamin D3; spontaneous; in Cytoplasm
25. 7-Dehydrocholesterol => 8-Dehydrocholesterol; spontaneous; in Cytoplasm
26. NADPH + 7-Dehydrocholesterol => Cholesterol + NADP; catalysed by 3-beta-hydroxysteroid-Delta(8),Delta(7)-isomerase (EBP); EC 5.3.3.5; in Endoplasmic Reticulum Membrane
27. Cholesterol + Fatty acid => Water + Cholesterol Ester; catalysed by Sterol O-acyltransferase 1 (SOAT1) in Peroxisome, Lysosomal acid lipase/cholesteryl ester hydrolase (LIPA); EC 3.1.1.13; in Lysosome
28. Lathosterol => 5a-Cholest-8-en-3b-ol; catalysed by 3-beta-hydroxysteroid-Delta(8),Delta(7)-isomerase (EBP); EC 5.3.3.5; in Endoplasmic Reticulum Membrane
29. 5a-Cholesta-7,24-dien-3b-ol => 7-Dehydrodesmosterol; in Cytoplasm
30. 7-Dehydrodesmosterol + NADPH <=> 7-Dehydrocholesterol + NADP; catalysed by Delta(24)-sterol reductase (DHCR24); EC 1.3.1.72; in Endoplasmic Reticulum Membrane
31. 7-Dehydrodesmosterol => Desmosterol; in Cytoplasm
32. Desmosterol + NADPH <=> Cholesterol + NADP; catalysed by Delta(24)-sterol reductase (DHCR24); EC 1.3.1.72; in Endoplasmic Reticulum Membrane
33. 4,4-Dimethyl-5a-cholesta-8,24-dien-3-b-ol + NADPH => 4,4-Dimethyl-5a-cholesta-8-en-3b-ol + NADP; catalysed by Delta(24)-sterol reductase (DHCR24); EC 1.3.1.72; in Endoplasmic Reticulum Membrane

## Regulation
Inhibition (-): Risedronate inhibition of Farnesyl pyrophosphate synthase; Farnesyl pyrophosphate synthase (FDPS) [Cytosol]; Risedronate [Cytosol]

## Linked pathways
Butyrate Metabolism (SMP0000073) via Acetoacetyl-CoA; Valine, Leucine, and Isoleucine Degradation (SMP0000032) via Acetyl-CoA; Bile Acid Biosynthesis (SMP0000035) via Cholesterol; Fatty Acid Metabolism (SMP0000051) via Acetyl-CoA; Risedronate inhibition of Farnesyl pyrophosphate synthase; Tryptophan Metabolism (SMP0000063) via Acetyl-CoA; Pyruvate Metabolism (SMP0000060) via Acetoacetyl-CoA, Acetyl-CoA; Steroidogenesis (SMP0000130) via Cholesterol

## Proteins
Squalene monooxygenase (SQLE, Q14534); Lysosomal acid lipase/cholesteryl ester hydrolase (LIPA, P38571); Sterol O-acyltransferase 1 (SOAT1, P35610); Acetyl-CoA acetyltransferase, cytosolic (ACAT2, Q9BWD1); Lanosterol 14-alpha demethylase (CYP51A1, Q16850); Sterol-4-alpha-carboxylate 3-dehydrogenase, decarboxylating (NSDHL, Q15738); Squalene synthase (FDFT1, P37268); Methylsterol monooxygenase 1 (MSMO1, Q15800); Delta(14)-sterol reductase (TM7SF2, O76062); Lathosterol oxidase (SC5D, O75845); Lanosterol synthase (LSS, P48449); 3-keto-steroid reductase (HSD17B7, P56937); Farnesyl pyrophosphate synthase (FDPS, P14324); Geranylgeranyl pyrophosphate synthase (GGPS1, O95749); Mevalonate kinase (MVK, Q03426); Isopentenyl-diphosphate Delta-isomerase 1 (IDI1, Q13907); 3-beta-hydroxysteroid-Delta(8),Delta(7)-isomerase (EBP, Q15125); Delta(24)-sterol reductase (DHCR24, Q15392); Phosphomevalonate kinase (PMVK, Q15126); Diphosphomevalonate decarboxylase (MVD, P53602); 3-hydroxy-3-methylglutaryl-coenzyme A reductase (HMGCR, P04035)

## Metabolites
(S)-2,3-Epoxysqualene; (S)-5-Diphosphomevalonic acid; 24,25-Dihydrolanosterol; 3-Hydroxy-3-methylglutaryl-CoA; 3-Keto-4-methylzymosterol; 4,4-Dimethyl-5a-cholesta-8,24-dien-3-b-ol; 4,4-Dimethyl-5a-cholesta-8-en-3b-ol; 4,4-Dimethylcholesta-8,14,24-trienol; 4a-Methylzymosterol; 4a-Methylzymosterol-4-carboxylic acid; 5a-Cholest-8-en-3b-ol; 5a-Cholesta-7,24-dien-3b-ol; 7-Dehydrocholesterol; 7-Dehydrodesmosterol; 8-Dehydrocholesterol; Acetoacetyl-CoA; Acetyl-CoA; Adenosine diphosphate; Adenosine triphosphate; Carbon dioxide; Cholesterol; Cholesterol Ester; Coenzyme A; Desmosterol; Dimethylallylpyrophosphate; Farnesyl pyrophosphate; Fatty acid; Formic acid; Geranyl-PP; Isopentenyl pyrophosphate; Lanosterol; Lathosterol; Mevalonic acid; Mevalonic acid-5P; NADP; NADPH; Oxygen; Phosphate; Pyrophosphate; Risedronate; Squalene; Vitamin D3; Water; Zymosterol intermediate 2

## Description
Risedronate (also named Actonel, Atelvia or Benet.) is a type of medication that used to treat numbers of bone diseases because of its affinity for hydroxyapatite. Risedronate targets farnesyl pyrophosphate (FPP) synthase by inhibiting the function of this enzyme in the mevalonate pathway, which prevent the biosynthesis of Geranyl-PP and farnesyl pyrophosphate. Geranyl-PP and farnesyl pyrophosphate are important for geranylgeranylation and farnesylation of GTPase signalling proteins. Lack of Geranyl-PP and farnesyl pyrophosphate will result in decreased rate of bond resorption and turnover as well as block the osteoclast activity, which lead to an increasing mass gain in bone (i.e. net gain in bone mass).

## References
PMID 12590887, PMID 1968462, PMID 7584026, PMID 14702039, PMID 7911016, PMID 14574404, PMID 1358203, PMID 7913309